beta-ocimene
Uraba lugens, Comparative Toxicogenomics Database, MeSH C443996

Effects on cell and tissue processes:
- [beta-ocimene results in increased sensory perception of chemical stimulus] which results in increased positive regulation of neuronal action potential, in Sensilla, Olfactory Receptor Neurons (PMID 25937382)
- beta-ocimene results in increased sensory perception of chemical stimulus, in Sensilla, Olfactory Receptor Neurons (PMID 25937382)
